Aflatoxin B1 metabolism
Organism: Bos taurus. WikiPathways WP3247.
This pathway was inferred from Homo sapiens pathway WP699 with a 83.0% conversion rate.
Classified as: aflatoxin metabolic pathway; cellular detoxification pathway

Aflatoxins are naturally occurring mycotoxins that are produced by many species of Aspergillus, a fungus, most notably Aspergillus flavus and Aspergillus parasiticus. After entering the body, aflatoxins are metabolized by the liver to a reactive intermediate, aflatoxin M 1 , an epoxide. Aflatoxin B1 is considered the most toxic and is produced by both Aspergillus flavus and Aspergillus parasiticus.

Source: Wikipedia

How the pathway is wired (the order is not curated; it follows the arrows of the diagram):
1. aflatoxin B1 -> Aflatoxin Q1 (promoted by CYP3A4)
2. aflatoxin B1 -> Aflatoxin M1 (promoted by CYP1A2)
3. aflatoxin B1 -> Aflatoxin-endo-B1-8,9-epoxide (promoted by CYP1A2)
4. aflatoxin B1 -> Aflatoxin B1 exo-8,9-epoxide (promoted by CYP1A2:CYP2A13:CYP3A4 complex; PMID 16815959, 16385575)
5. Aflatoxin M1 -> Aflatoxin M1 epoxide (promoted by CYP2A13; PMID 16815959, 16385575)
6. Aflatoxin B1 exo-8,9-epoxide -> Aflatoxin B1 exo-8,9-epoxide-GSH (promoted by GSTT1:GSTM1 complex)
7. Aflatoxin B1 exo-8,9-epoxide -> DNA adducts (dashed line)
8. Aflatoxin B1 exo-8,9-epoxide -> Aflatoxin B1 8,9-dihydrodiol (promoted by EPHX1)
9. Aflatoxin B1 8,9-dihydrodiol <-> Aflatoxin B1 dialdehyde
10. Aflatoxin B1 dialdehyde -> Aflatoxin B1 C6-monoaldehyde (promoted by AKR7A2 (LOC788425):AKR7A2 complex)
11. Aflatoxin B1 dialdehyde -> Aflatoxin B1 C8-monoaldehyde (promoted by AKR7A2 (LOC788425):AKR7A2 complex)
12. Aflatoxin B1 C6-monoaldehyde -> Aflatoxin B1 C6-monoalcohol
13. Aflatoxin B1 C6-monoalcohol -> Aflatoxin B1-6,8-dialcohol
14. Aflatoxin B1 C8-monoaldehyde -> Aflatoxin B1 C8-monoalcohol
15. Aflatoxin B1 C8-monoalcohol -> Aflatoxin B1-6,8-dialcohol

Members (7): LOC788425, CYP1A2, AKR7A2, GSTT1, CYP2A13, EPHX1, CYP3A4

Compounds: Aflatoxin B1 C8-monoalcohol, Aflatoxin-endo-B1-8,9-epoxide, Aflatoxin B1 exo-8,9-epoxide-GSH, Aflatoxin B1-6,8-dialcohol, Aflatoxin B1 8,9-dihydrodiol, Aflatoxin B1 dialdehyde, aflatoxin B1, Aflatoxin B1 exo-8,9-epoxide, Aflatoxin M1, Aflatoxin B1 C8-monoaldehyde, Aflatoxin M1 epoxide, Aflatoxin B1 C6-monoalcohol, Aflatoxin Q1, Aflatoxin B1 C6-monoaldehyde

Diagram labels: nonenzymatic; nonenzymatic (pH-dependent)
References:
- Guengerich FP (2006) Cytochrome P450s and other enzymes in drug metabolism and toxicity. AAPS J. PMID 16584116
- Jin Y et al. (2007) Aldo-keto reductases and bioactivation/detoxication. Annu Rev Pharmacol Toxicol. PMID 16970545
- Barski OA et al. (2008) The aldo-keto reductase superfamily and its role in drug metabolism and detoxification. Drug Metab Rev. PMID 18949601
- He XY et al. (2006) Efficient activation of aflatoxin B1 by cytochrome P450 2A13, an enzyme predominantly expressed in human respiratory tract. Int J Cancer. PMID 16385575
- Zhu LR et al. (2006) CYP2A13 in human respiratory tissues and lung cancers: an immunohistochemical study with a new peptide-specific antibody. Drug Metab Dispos. PMID 16815959
- Tiemersma EW et al. (2001) Role of genetic polymorphism of glutathione-S-transferase T1 and microsomal epoxide hydrolase in aflatoxin-associated hepatocellular carcinoma. Cancer Epidemiol Biomarkers Prev. PMID 11440964
- Guengerich FP et al. (2002) Reaction of aflatoxin B(1) oxidation products with lysine. Chem Res Toxicol. PMID 12067245
- Guengerich FP et al. (2001) Reduction of aflatoxin B1 dialdehyde by rat and human aldo-keto reductases. Chem Res Toxicol. PMID 11409944
- Kensler TW et al. (2003) Translational strategies for cancer prevention in liver. Nat Rev Cancer. PMID 12724730
- Stewart RK et al. (1999) Glutathione S-transferase-catalyzed conjugation of bioactivated aflatoxin B(1) in human lung: differential cellular distribution and lack of significance of the GSTM1 genetic polymorphism. Carcinogenesis. PMID 10506113